# Styk1 (serine/threonine/tyrosine kinase 1)

Organism: Mus musculus
Source: PhosphoSitePlus regulatory sites

Modified sites with a known effect (2):
- Y334 phosphorylation: VTLGAPPyPEVPPTS | domain PK_Tyr_Ser-Thr | process: apoptosis, inhibited; cell growth, altered | note: mutation of this site promotes cellular apoptosis | PMID 16322230
- Y363 phosphorylation: SSCSHAMyNIMKCCW | domain PK_Tyr_Ser-Thr | process: apoptosis, inhibited; cell growth, altered | note: mutation of this site promotes cellular apoptosis | PMID 16322230

Protein type: EC 2.7.10.2; KINASE; Kinase, protein; Membrane protein, integral; Oncoprotein; Protein kinase, TK; Protein kinase, tyrosine (non-receptor); Protein kinase, tyrosine (receptor)
UniProt: Q6J9G1
